MNXR200049: acyl-CoA (8-3)-desaturase

Reaction: (5Z,8Z,11Z,14Z)-eicosatetraenoate + 2 an oxidized b-type cytochrome + 2 H2O = (8Z,11Z,14Z)-eicosatrienoate + 2 a reduced b-type cytochrome + O2
Not balanced or not checked.
Compounds:
- (5Z,8Z,11Z,14Z)-eicosatetraenoate (MNXM1107770; chebi:32395), C20H31O2, charge -1, SMILES CCCCC/C=C\C/C=C\C/C=C\C/C=C\CCCC(=O)[O-]
- an oxidized b-type cytochrome (MNXM726594; metacycM:Cytochromes-B-Oxidized), C34H30FeN4O4*, charge -1, SMILES [*][Fe-]123N4C5=CC6=[N+]1C(=CC1=C(C=C)C(C)=C(C=C7C(C)=C(CCC(=O)[O-])C(=[N+]72)C=C4C(CCC(=O)[O-])=C5C)N13)C(C)=C6C=C
- H2O (WATER; mnx:WATER), H2O, charge 0, SMILES [H]O[H]
- (8Z,11Z,14Z)-eicosatrienoate (MNXM1370278; chebi:71589), C20H33O2, charge -1, SMILES CCCCC/C=C\C/C=C\C/C=C\CCCCCCC(=O)[O-]
- a reduced b-type cytochrome (MNXM726611; metacycM:Cytochromes-B-Reduced), C34H30FeN4O4*, charge -2, SMILES [*][Fe-2]123N4C5=CC6=[N+]1C(=CC1=C(C=C)C(C)=C(C=C7C(C)=C(CCC(=O)[O-])C(=[N+]72)C=C4C(CCC(=O)[O-])=C5C)N13)C(C)=C6C=C
- O2 (MNXM735438; chebi:15379), O2, charge 0, SMILES O=O
EC numbers: 1.14.19.44 (acyl-CoA (8-3)-desaturase)

The same reaction in each source database:
- MetaCyc RXN-23441: di-homo-gamma-linolenate + dioxygen + 2 a ferrocytochrome b5 + 2 H+ => arachidonate + 2 H2O + 2 a ferricytochrome b5
